CARDIOLIPIN (cpd22513) in ModelSEED biochemistry

formula C13H16O17P2R4, charge -2; SMILES *C(=O)OC[C@H](COP(=O)([O-])OCC(O)COP(=O)([O-])OC[C@@H](COC(*)=O)OC(*)=O)OC(*)=O

Synonyms: Ptd2Gro; diphosphatidylglycerol

MetaCyc CARDIOLIPIN

Formed in:
- 2 L-1-PHOSPHATIDYL-GLYCEROL <=> Glycerol + CARDIOLIPIN (rxn19256, EC 2.7.8.-)
- CDPDIACYLGLYCEROL + L-1-PHOSPHATIDYL-GLYCEROL <=> CMP + H+ + CARDIOLIPIN (rxn24650, EC 2.7.8.41)
- L-1-PHOSPHATIDYL-ETHANOLAMINE + L-1-PHOSPHATIDYL-GLYCEROL <=> Aminoethanol + CARDIOLIPIN (rxn46166)